Pathway figure: 14-3-3 proteins during stomatal movements
Paper: 14-3-3 Proteins in Guard Cell Signaling. Valérie Cotelle, et al. Front Plant Sci. 2015;6:1210. PMC4729941, FIGURE 1
Possible Homo sapiens genes, matched automatically to the figure's text: RPN1, YWHAQ, TNFSF14, TPCN1, NBL1

Caption: 14-3-3 proteins during stomatal movements. (A) Stomatal opening: the perception of blue light by phototropins PHOT1 and PHOT2 leads to their autophosphorylation and subsequent 14-3-3 binding. In Arabidopsis, the 14-3-3λ isoform is required for PHOT2-mediated stomatal opening. Blue light stimulates the plasma membrane H+-ATPase by phosphorylation at its C-terminus end and subsequent 14-3-3 binding. The fungal toxin FC stabilizes the 14-3-3/H+-ATPase interaction leading to constant activation of the proton pump and thus irreversible stomatal opening. Activation of H+-ATPases leads to hyperpolarization of the plasma membrane and uptake of K+ via inward-rectifying K+ channels (Kin) including K+ channel A. thaliana 1 and 2 (KAT1, KAT2) and Arabidopsis K+ transporter 1 (AKT1). KAT1 is activated by 14-3-3 binding. K+ influx induces inward water movement leading to guard cell swelling and stomatal opening. At the tonoplast, a Cl- channel providing a pathway for anion uptake into the vacuole is activated by the calcium-dependent protein kinase (CPK) CPK1, whose activity might be directly stimulated by 14-3-3s. (B) Stomatal closing: ABA induces activation of protein kinase open stomata 1 (OST1) as well as CPKs. Among the CPKs involved in guard cell ABA signaling, CPK21 could bind to 14-3-3 proteins and CPK3 might be stabilized by its interaction with 14-3-3s. OST1 and CPKs can activate the guard cell plasma membrane S-type anion channel SLAC1 (slow anion channel-associated 1) by phosphorylation. SLAC1 homolog 3 (SLAH3), another guard cell S-type anion channel, is also activated by CPK3. Activation of anion channels leads to plasma membrane depolarization and activation of the guard cell outward-rectifying K+ (GORK) channel which is a putative 14-3-3 client protein. The efflux of ions leads to water loss and guard cell shrinkage, thus closure of the stomatal pore. During stomatal closure, K+ release from vacuoles occurs via vacuolar K+-selective (VK) channels, slow vacuolar (SV) channels and fast vacuolar (FV) channels. The tandem-pore K+ channel 1 (TPK1) represents the guard cell VK channel which might be activated by 14-3-3 binding to a N-terminal site phosphorylated by CPK3. In contrast, SV channels, represented by the two-pore channel 1 (TPC1) in Arabidopsis, might be inactivated by 14-3-3 binding. Stomatal closure induced by pathogen-associated molecular patterns (PAMPs) or ABA involves plasma membrane respiratory burst oxidase homologs (RBOHs) which are targets of OST1. RBOHs are NADPH oxidases producing reactive oxygen species (ROS) in the apoplast and might be activated by interaction with 14-3-3 proteins. The Pseudomonas syringae effector HopM1 could suppress PAMP-triggered ROS production and stomatal closure by destabilization of 14-3-3 proteins. Pink lines show 14-3-3 regulation on target proteins. Arrowheads designate activation, bars indicate inhibition. Dashed lines denote more than one step, solid lines show direct interaction. Question marks denote signaling events that require further investigation in guard cells. The P in the yellow-colored disks indicates a phosphorylated protein. See the text for details.
